Organism: Homo sapiens

Subunits:
Histone deacetylase 1 (HDAC1, UniProt Q13547), EC 3.5.1.98. Responsible for the deacetylation of lysine residues on the N-terminal part of the core histones (H2A, H2B, H3 and H4). Histone deacetylation gives a tag for epigenetic repression and plays an important role in transcriptional regulation, cell cycle progression and developmental events. Histone deacetylases act via the formation of large multiprotein complexes. Deacetylates SP proteins, SP1 and SP3, and regulates their function. Component of the BRG1-RB1-HDAC1 complex, which negatively regulates the CREST-mediated transcription in resting neurons. Upon calcium stimulation, HDAC1 is released from the complex and CREBBP is recruited, which facilitates transcriptional activation. Deacetylates TSHZ3 and regulates its transcriptional repressor activity. Deacetylates 'Lys-310' in RELA and thereby inhibits the transcriptional activity of NF-kappa-B. Deacetylates NR1D2 and abrogates the effect of KAT5-mediated relieving of NR1D2 transcription repression activity. Component of a RCOR/GFI/KDM1A/HDAC complex that suppresses, via histone deacetylase (HDAC) recruitment, a number of genes implicated in multilineage blood cell development. Involved in CIART-mediated transcriptional repression of the circadian transcriptional activator: CLOCK-ARNTL/BMAL1 heterodimer. Required for the transcriptional repression of circadian target genes, such as PER1, mediated by the large PER complex or CRY1 through histone deacetylation.
Inhibitor of growth protein 1 (ING1, UniProt Q9UK53). Cooperates with p53/TP53 in the negative regulatory pathway of cell growth by modulating p53-dependent transcriptional activation. Implicated as a tumor suppressor gene.

Enzyme or complex: p33ING1b-HDAC1 complex